ITIH5-mediated fibroblast–macrophage crosstalk exacerbates cardiac remodelling after MI
ITIH5-mediated fibroblast/macrophage crosstalk exacerbates cardiac remodelling after myocardial infarction. Yirong Wu, et al. J Transl Med. 2025;23(NA). PMC11852866, F8

Schematic illustration of ITIH5-mediated fibroblast–macrophage crosstalk exacerbates cardiac remodelling after MI. In myocardial tissue, ITIH5 expression is upregulated after MI and is localised to the ECM, regulating ECM-macrophage-fibroblast signalling network interaction thereby promoting macrophage profibrotic phenotype transformation, CFs activation and cardiac remodelling. In addition, highly expressed ITIH5 can be secreted into the peripheral blood and act as a biomarker in patients with ICM. In terms of mechanism of action, ITIH5 activates the CD44 receptors on the surface of the macrophage cell membrane in a hyaluronan-dependent manner and activates the macrophage STAT3 signalling pathway, promoting profibrotic phenotype transformation

Automatic matches of the figure's words to Homo sapiens gene names (unchecked): ITIH5, CD44, STAT3, ARG1
